Citrate-Mg (cpd16062) in ModelSEED biochemistry

formula C6H5MgO7, charge -1, mass 0.0

BiGG Cit_Mg

Formed in:
- H+ [outside] + Citrate-Mg [outside] <=> H+ [inside] + Citrate-Mg [inside] (rxn10855)